Caption: Associations between metabolites and genes in the brain tissue of offspring mice. Metabolic pathways were constructed from the Kyoto Encyclopedia of Genes and Genomes (KEGG) pathway database. The black text represents metabolites. The oval region represents metabolic pathways, including vitamin B6 metabolism (blue), butanoate metabolism (green), glycolysis metabolism (yellow), pentose phosphate pathway (gray), and thiamine metabolism (pink). Black italic text indicates genes. The red text represents the metabolites detected in this work. The red and green down arrows indicate metabolites and genes up or down, respectively, compared to the control group.
Paper: Pyridoxal 5′-phosphate alleviates prenatal pyridaben exposure-induced anxiety-like behaviors in offspring. Xingwang Ding, et al. Environ Sci Ecotechnol. 2023 Jan;13:100224. PMC9691908, F3
Pathway figure: Pyridoxal 5′-phosphate alleviates prenatal pyridaben exposure-induced anxiety-like behaviors in offspring
